# tyrosine-protein kinase Fgr
KEGG ortholog K08891
Symbol: FGR, SRC2
EC: 2.7.10.2

Pathways:
Chemokine signaling pathway (map04062)

Functional classification:
KEGG Orthology (KO) > Brite Hierarchies > Protein families: metabolism > Protein kinases
KEGG Orthology (KO) > Brite Hierarchies > Protein families: genetic information processing > Membrane trafficking
Enzymes > 2. Transferases > 2.7  Transferring phosphorus-containing groups > 2.7.10  Protein-tyrosine kinases > 2.7.10.2  non-specific protein-tyrosine kinase
Protein kinases > Non-receptor tyrosine kinases > SRC family
Membrane trafficking > Exocytosis > Calcium ion-dependent exocytosis > Kinases and associated proteins

Genes in model organisms:
Homo sapiens (human): FGR
Mus musculus (house mouse): Fgr
Rattus norvegicus (rat): Fgr

Cross-references:
GO: 0004715

References:
Sergeant S et al. Phosphatidic acid regulates tyrosine phosphorylating activity in human neutrophils: enhancement of Fgr activity. J Biol Chem 276:4737-46 (2001) doi:10.1074/jbc.M006571200
